PFDN1 (prefoldin subunit 1)
Signalling relations curated in SPIKE. Organism: Homo sapiens.

- Interacts with: RPLP1 (IP) [PMID 16169070]; DEFA3 (Y2H) [PMID 16169070]; RNPS1 (Y2H) [PMID 17145710]; DEFA1 (IP) [PMID 16169070]; CEP126 (Y2H) [PMID 16169070, 17145710]; PSME1 (IP) [PMID 16169070]; RRP1 (Y2H) [PMID 16169070]; SYNDIG1 (Y2H) [PMID 16169070]; LRIF1 (Y2H) [PMID 16169070]; HAP1 (IP) [PMID 16169070, 16713569]; MAP3K3 (Y2H) [PMID 14743216, 17145710]; GIT1 (IP) [PMID 16169070]; RIF1 (Y2H) [PMID 17145710]; CPSF6 (IP) [PMID 16713569]; HIP1 (IP) [PMID 16169070]; IMMT (IP) [PMID 16169070, 16713569]; GPRASP1 (IP) [PMID 16169070]; WRAP73 (Y2H) [PMID 17145710, 17353931]; IKBKE (Y2H) [PMID 17145710, 17353931]; ACTB (IP) [PMID 16189514]; VOPP1 (Y2H) [PMID 16169070]; MED31 (IP) [PMID 16169070]